Drug: Becatecarin (USAN/INN)
KEGG drug D03220

[Properties]
  Formula: C33H34Cl2N4O7
  Exact mass: 668.1805
  Mol weight: 669.55

[Efficacy]
  Antineoplastic, Topoisomerase II inhibitor

[Targets]
  TOP2

[Classification]
  Target-based classification of drugs > Enzymes > Isomerases (EC5) > DNA topoisomerase > TOP2

[Comment]
  Rebeccamycin derivative

[Cross-references]
  CAS: 119673-08-4
  PubChem: 17397373
  LigandBox: D03220
